Celosianin II (cpd05449) in ModelSEED biochemistry

formula C40H40N2O22, charge -2, mass 899.0; SMILES COc1cc(C=CC(=O)O[C@H]2[C@H](O[C@H]3[C@H](Oc4cc5c(cc4O)[N+](=CC=C4C=C(C(=O)[O-])[NH2+][C@H](C(=O)[O-])C4)[C@H](C(=O)[O-])C5)O[C@H](CO)[C@@H](O)[C@@H]3O)O[C@H](C(=O)[O-])[C@@H](O)[C@@H]2O)ccc1O; InChIKey MPMOZJNSLITZSA-VSOFAJKKSA-L

Synonyms: feruloylamaranthin

KEGG C08542; MetaCyc CPD-8676

Formed in:
- Amaranthin + 1-Feruloyl-D-glucose <=> D-Glucose + Celosianin II (rxn14335, EC 2.3.1.-)
- Amaranthin + 1-Feruloyl-D-glucose <=> beta-D-Glucose + Celosianin II (rxn15802, EC 2.3.1.-)
- Amaranthin + 1-Feruloyl-D-glucose <=> Celosianin II + alpha-D-Glucose (rxn15803, EC 2.3.1.-)